Cyclohexane
Clarias gariepinus, Comparative Toxicogenomics Database, MeSH C506365

Cyclohexane results in decreased activity of protein:
- ALPL (PMID 19457444)
